MNXR202360: reaction in the MetaNetX namespace

Reaction: holothin (MNXM1100758) + pseudomonoyl-CoA C (MNXM168936) = pseudomonic acid C--holothin (MNXM1378828) + CoA (MNXM727276)
Mass and charge balanced.

The same reaction in each source database:
- Rhea 75891: pseudomonoyl-CoA C + holothin = pseudomonic acid C--holothin + CoA
